# D-Allulose 6-phosphate <=> D-Fructose 6-phosphate
KEGG reaction R09031

## Equation
D-Allulose 6-phosphate <=> D-Fructose 6-phosphate

## Compounds
  D-Fructose 6-phosphate (C00085, C6H13O9P)
  D-Allulose 6-phosphate (C18096, C6H13O9P)

## Pathways
  Fructose and mannose metabolism (map00051)
  Metabolic pathways (map01100)
  Microbial metabolism in diverse environments (map01120)

## Enzymes
  (EC 5.1.3.-)

## Orthologs
  D-allulose-6-phosphate 3-epimerase (alsE, K17195): E. coli alsE

## Comment
  D-allulose-6-phosphate 3-epimerase

## Cross-references
  RHEA: 28429

## References
  Kim C et al. The D-allose operon of Escherichia coli K-12. J Bacteriol 179:7631-7 (1997) PMID:9401019
